Pathway: AMP biosynthesis via salvage pathway
Organism: Baumannia cicadellinicola subsp. Homalodisca coagulata

Class: Purine metabolism

Sub-pathway: AMP from ADP
Step 1 of 1: Adenylate kinase, gene adk (BCI_0118), UniProt Q1LTX5, EC 2.7.4.3
  AMP + ATP = 2 ADP [RHEA:12973]
  Location: Cytoplasm
  Evidence for the pathway: by sequence model
